Organism: Homo sapiens

Subunits:
Actin, aortic smooth muscle (ACTA2, UniProt P62736). Actins are highly conserved proteins that are involved in various types of cell motility and are ubiquitously expressed in all eukaryotic cells.
Myosin regulatory light chain 12A (MYL12A, UniProt P19105). Myosin regulatory subunit that plays an important role in regulation of both smooth muscle and nonmuscle cell contractile activity via its phosphorylation. Implicated in cytokinesis, receptor capping, and cell locomotion
Myosin-9 (MYH9, UniProt P35579). Cellular myosin that appears to play a role in cytokinesis, cell shape, and specialized functions such as secretion and capping. During cell spreading, plays an important role in cytoskeleton reorganization, focal contacts formation (in the margins but not the central part of spreading cells), and lamellipodial retraction; this function is mechanically antagonized by MYH10.
Myosin light polypeptide 6 (MYL6, UniProt P60660). Regulatory light chain of myosin. Does not bind calcium
Wiskott-Aldrich syndrome protein (WAS, UniProt P42768). Effector protein for Rho-type GTPases. Regulates actin filament reorganization via its interaction with the Arp2/3 complex. Important for efficient actin polymerization. Possible regulator of lymphocyte and platelet function. Mediates actin filament reorganization and the formation of actin pedestals upon infection by pathogenic bacteria.
WAS/WASL-interacting protein family member 1 (WIPF1, UniProt O43516). Plays a role in the reorganization of the actin cytoskeleton. Contributes with NCK1 and GRB2 in the recruitment and activation of WASL. May participate in regulating the subcellular localization of WASL, resulting in the disassembly of stress fibers in favor of filopodia formation. Plays a role in the formation of cell ruffles (By similarity). Plays an important role in the intracellular motility of vaccinia virus by functioning as an adapter for recruiting WASL to vaccinia virus.

Enzyme or complex: WIP-WASp-actin-myosin-IIa complex